# Cobalamin regulon

Organism: Bradyrhizobium japonicum USDA 110
Source: RegPrecise 3
Regulator type: RNA regulatory element
Size: 15 genes in 5 operons
Method: comparative genomics reconstruction; positions are relative to the first gene's start codon

Regulated operons:
Operon (EC 2.1.1.14)
  Element: ATAATCCAAGTCGTC... at -302 (score 108.3)
  (EC 2.1.1.14) (blr2068): 5-methyltetrahydropteroyltriglutamate--homocysteine methyltransferase (EC 2.1.1.14)
Operon cfrX-cobW-cobN-cobG-cbiC-cbiL-cbiH
  Element: AATGGTGGCCCGGCG... at -314 (score 91.8)
  cfrX (blr3262): Predicted metal-binding protein
  cobW (blr3261): CobW GTPase involved in cobalt insertion for B12 biosynthesis
  cobN (blr3263): CobN component of cobalt chelatase involved in B12 biosynthesis
  cobG (blr3264): Cobalamin biosynthesis protein CobG
  cbiC (blr3265): Cobalt-precorrin-8x methylmutase (EC 5.4.1.2)
  cbiL (blr3266): Cobalt-precorrin-2 C20-methyltransferase (EC 2.1.1.130)
  cbiH (blr3267): Cobalt-precorrin-3b C17-methyltransferase
Operon cbtC-cobF-cobT
  Element: GCACACAGGACGGGC... at -256 (score 99.5)
  cbtC (blr3274): Predicted cobalt transporter CbtC
  cobF (blr3275): Precorrin-6A synthase (EC 2.1.1.152)
  cobT (blr3276): Nicotinate-nucleotide--dimethylbenzimidazole phosphoribosyltransferase (EC 2.4.2.21)
Operon btuB
  Element: TCGTAGATTGATCGG... at -329 (score 143.6)
  btuB (bll4766): Outer membrane vitamin B12 receptor BtuB
Operon btuB2-btuB2-btuN
  Element: TCCTAGATGCTCGCG... at -284 (score 142.5)
  btuB2 (blr3278): Outer membrane vitamin B12 receptor BtuB
  btuB2 (blr3279): Outer membrane vitamin B12 receptor BtuB
  btuN (blr3280): Optional hypothetical component of the B12 transporter BtuN

Biological process: Cobalamin biosynthesis
Effector: Adenosylcobalamin
Regulator family: RF00174
Regulog: Cobalamin - Rhizobiales
